3-(3,4-Dihydroxypyridin-1-yl)-L-alanine (cpd02715) in ModelSEED biochemistry

formula C8H10N2O4, charge 0, mass 197.0; SMILES [NH3+][C@@H](Cn1ccc(=O)c(O)c1)C(=O)[O-]; InChIKey WZNJWVWKTVETCG-YFKPBYRVSA-N

Synonyms: (2S)-2-azaniumyl-3-(3-hydroxy-4-oxopyridin-1(4H)-yl)propanoate; (2S)-2-azaniumyl-3-(4-hydroxy-3-oxidopyridinium-1-yl)propanoate

KEGG C04446; ChEBI 77689, 77848

Formed in:
- O-Acetyl-L-serine + 3,4-Dihydroxypyridine <=> Acetate + H+ + 3-(3,4-Dihydroxypyridin-1-yl)-L-alanine (rxn02862, EC 2.5.1.52)
Consumed in:
- H2O + 3-(3,4-Dihydroxypyridin-1-yl)-L-alanine <=> L-Serine + 3,4-Dihydroxypyridine (rxn48829)